LHFPL5: pathway-derived functional interactions
Reactome functional interaction network. Organism: Homo sapiens.

LHFPL5 is acted on by [activation] OTOG, OTOGL, STRC.
LHFPL5 is acted on by [expression control] REST.
LHFPL5 is functionally linked, without direction, to [same complex] CAPZA1, CAPZA2, CAPZB, CASK, CDH23, CIB2, CLIC5, EPB41L1, EPB41L3, EPS8, EPS8L2, ESPN, ESPNL, EZR, FSCN2, GRXCR1, GRXCR2, GSN, MPP1, MSN, MYH9, MYO15A, MYO1C, MYO3A, MYO3B, MYO7A, PCDH15, PJVK, PLS1, RDX, RIPOR2, SPTAN1, SPTBN1, TMC1, TMC2, TMIE, TPRN, TRIOBP, TWF1, TWF2, USH1C, USH1G, WHRN, XIRP2.